Thyminose (cpd01242) in ModelSEED biochemistry

formula C5H10O4, charge 0, mass 134.0; SMILES OC[C@H]1OC(O)C[C@@H]1O; InChIKey PDWIQYODPROSQH-PYHARJCCSA-N

Synonyms: 2'-deoxyribose; 2-Deoxy-D-erythro-pentose; 2-Deoxy-D-ribose; 2-Deoxy-beta-D-erythro-pentose; 2-deoxy-D-erythro-pentose; 2-deoxy-D-arabinose; 2-deoxy-D-erythro-pentofuranose; 2-deoxy-D-ribofuranose

KEGG C01801; MetaCyc 2-DEOXYRIBOSE, 2-Deoxy-D-Ribofuranose, CPD-22284; ChEBI 90761; BiGG drib

Formed in:
- ADP + H+ + deoxyribose-5-phosphate <=> ATP + Thyminose (rxn01987, EC 2.7.1.15)
- H2O [inside] + ATP [inside] + Thyminose [outside] => ADP [inside] + Phosphate [inside] + H+ [inside] + Thyminose [inside] (rxn05549, EC 3.6.3.17)
- H+ [outside] + Thyminose [outside] <=> H+ [inside] + Thyminose [inside] (rxn12579)
- Thyminose [outside] <=> Thyminose [inside] (rxn29369)
- H2O + DEOXY-RIBOSE-5P <=> Phosphate + Thyminose (rxn46507)
- H2O + Deoxyinosine <=> HYXN + Thyminose (rxn57007)
- H2O + Deoxynucleoside <=> H+ + Thyminose + Purine-Bases (rxn58702)
- H2O + Deoxyguanosine <=> Guanine + Thyminose (rxn59818)
- H2O + Deoxyadenosine <=> Adenine + Thyminose (rxn60584)
Consumed in:
- ATP + Thyminose <=> ADP + H+ + DEOXY-RIBOSE-5P (rxn46094, EC 2.7.1.15)